# m7G(5')pppRm-mRNA
KEGG compound C04802
Also called: 5'-(N7-Methyl 5'-triphosphoguanosine)-(2'-O-methyl-purine-ribonucleotide)-[mRNA]; 5'-(N7-Methyl 5'-triphosphoguanosine)-(2'-O-methyl-purine-ribonucleotide)-(ribonucleotide)-[mRNA]

[Properties]
Formula: C22H36N5O23P4R(R1)(C5H8O6PR)n

[Reactions]
S-Adenosyl-L-methionine + m7G(5')pppR-mRNA <=> S-Adenosyl-L-homocysteine + m7G(5')pppRm-mRNA (R03922, EC 2.1.1.57)
S-Adenosyl-L-methionine + m7G(5')pppRm-mRNA <=> S-Adenosyl-L-homocysteine + 5'-(N7-Methyl 5'-triphosphoguanosine)-(2'-O-methyl-purine-ribonucleotide)-(2'-O-methyl-ribonucleotide)-[mRNA] (R10812, EC 2.1.1.296)

[Comment]
Generic compound in reaction hierarchy
R1 = adenine base or guanine base

[Cross-references]
PubChem: 7364
ChEBI: 10596
